Compound: Hexylamine
KEGG compound C08306
Also called: 1-Hexanamine

## Properties
* Formula: C6H15N
* Exact mass: 101.1204
* Mol weight: 101.19

## Cross-references
* CAS: 111-26-2
* PubChem: 10504
* KNApSAcK: C00001413
* NIKKAJI: J45.009J
